# ywnJ

Organism: Bacillus subtilis 168
Source: DBTBS 4.1

Genes
Genes Synonyms Direction Genome position Function COG ID
ywnJ
- 3759169..3759591

 

Operon evidence: Genome analysis
Reference: Cao M & Helmann JD (2002), Presecan E, et al. (1997)

Promoters

Binding factor Regulation Location Absolute position Binding seq.(cis-element) Experimental evidence
SigF Promoter -34:+6 3759673..3759712 AACAGTCTTAATGAAGAAAACGTCTATCCTTGTGATGGGC Wang S, et al. (2006): AR, Race-PCR
SigW Promoter -44:+9 3759619..3759671 TTTTTTTCTGTTACTTTTTGCTTTGTTTTACCGTCTATGTAGTTACATGTAGG Cao M, et al. (2002): AR
Cao M & Helmann JD (2004): RO PE
SigX Promoter -44:+9 3759619..3759671 TTTTTTTCTGTTACTTTTTGCTTTGTTTTACCGTCTATGTAGTTACATGTAGG Cao M & Helmann JD (2004): ROMA RG PE
Cao M, et al. (2002): AR

Terminator

Terminator sequence Absolute position Position from stop codon Free energy [kcal/mol] Downstream of
TTAAAGCCGGCTGTCTTGATTTCAGACGCCGGCTTTTGTCTTTCTTAG
     >>>>>>>>>>>>>    <<<<<<<<<<<
3759140..3759167
2..29
-19.5
ywnJ
